Organism: Homo sapiens
Source: OmniPath curated lncRNA targets

Targets, direction not stated (9):
- CDH1 (cadherin 1): ncRDeathDB; PMID 24655544
- MAP1LC3B (microtubule associated protein 1 light chain 3 beta): ncRDeathDB; PMID 25289082
- MAPK9 (mitogen-activated protein kinase 9): ncRDeathDB; PMID 25661343
- CDH2 (cadherin 2): ncRDeathDB; PMID 24655544
- VIM (vimentin): ncRDeathDB; PMID 24655544
- MAP2K7 (mitogen-activated protein kinase kinase 7): ncRDeathDB; PMID 25661343
- MAPK8 (mitogen-activated protein kinase 8): ncRDeathDB; PMID 25661343
- MAPK11 (mitogen-activated protein kinase 11): ncRDeathDB; PMID 25661343
- MAP1LC3A (microtubule associated protein 1 light chain 3 alpha): ncRDeathDB; PMID 25289082

lncRNA: BANCR (BRAF-activated non-protein coding RNA)
